Biosynthesis of kyamicin in Saccharopolyspora sp.

Organism: Saccharopolyspora sp. (NCBI taxon 33915)
Biosynthetic class: ribosomal, RiPP
Locus: MK251553.1, positions 1-11935. Evidence linking the locus to the compound: Heterologous expression
Annotation: completeness unknown, quality questionable.

Compounds
kyamicin: SMILES CC1CC(=O)C(CC2=CC=CC=C2)NC(=O)C2NC(=O)C(CC3=CC=CC=C3)NC(=O)C3CCCN3C(=O)CNC(=O)C(C)NC(=O)C3CNCCCCC(C(=O)O)NC(=O)C4NC(=O)C(CO)NC(=O)CNC(=O)C(C(O)C(=O)O)NC(=O)C(CSC(C)C(NC(=O)C(CO)NC(=O)C(C)NC(=O)C(N)CSC4C)C(=O)NC(CSC2C)C(=O)N3)NC1=O; database ids npatlas:NPA033500

Genes, in cluster order
kyaR1 (QDF63352.1; 261 aa, + strand): KyaR1. predicted role: regulatory
kyaorf11 (QDF63353.1; 300 aa, - strand): Kyaorf11. predicted role: other
kyaL (QDF63354.1; 226 aa, - strand): KyaL
kyaK (QDF63355.1; 372 aa, + strand): KyaK. predicted role: regulatory
kyaR (QDF63356.1; 216 aa, + strand): KyaR. predicted role: regulatory
kyaN (QDF63357.1; 123 aa, + strand): KyaN
kyaA (QDF63358.1; 78 aa, + strand): KyaA
kyaM (QDF63359.1; 1065 aa, + strand): KyaM. predicted role: biosynthetic; domains DUF4135, LANC_like
kyaX (QDF63360.1; 302 aa, + strand): KyaX. predicted role: biosynthetic, additional; domains TIGR03798
kyaT (QDF63361.1; 327 aa, + strand): KyaT. predicted role: transport
kyaH (QDF63362.1; 294 aa, + strand): KyaH. predicted role: transport

References: PMID 31732571, doi:10.1128/AEM.01876-19